Pathway: D-galactonate degradation
Organism: Escherichia coli O7:K1 (strain IAI39 / ExPEC)

Class: Carbohydrate acid metabolism

Sub-pathway: D-glyceraldehyde 3-phosphate and pyruvate from D-galactonate
Step 1 of 3: D-galactonate dehydratase, gene dgoD (ECIAI39_4294), UniProt B7NQZ2, EC 4.2.1.6
  D-galactonate = 2-dehydro-3-deoxy-D-galactonate + H2O [RHEA:18649]
  Cofactors: Mg(2+)
  Evidence for the pathway: by sequence model
